Pathway figure: Investigation of the Molecular Mechanisms Underlying the Antiatherogenic Actions of Kaempferol in Human THP-1 Macrophages
Paper: Investigation of the Molecular Mechanisms Underlying the Antiatherogenic Actions of Kaempferol in Human THP-1 Macrophages. Etimad Huwait, et al. Int J Mol Sci. 2022 Jul;23(13):7461. PMC9267302, F6
Candidate Homo sapiens genes, from OCR of the figure and alias matching: NPPA, GNAS, AN, PRKD1, CA1, MAPK7, MLC1, MAP3K7, NPPB, PTGS2, MAP2K7, MAP2K4, ATF2, JUN, MYOCD, PIK3CA, LIF, RPS8
Candidate Mus musculus genes, from OCR of the figure and alias matching: Nppa, Gnas, It, Prkd1, Mapk7, Mlc1, Map3k7, Nppb, Ptgs2, Map2k7, Map2k4, Atf2, Jun, Myocd, Pik3ca, Lif, Rps8

Caption: In cells treated with IFN-γ + kaempferol, canonical pathways indicating Cardiac Hypertrophy signaling (enhanced) were found using Ingenuity Pathway Analysis (IPA). Upregulated genes are shown in red, whereas downregulated genes are shown in green.
